butein
Mus musculus, Comparative Toxicogenomics Database, MeSH C040918

Butein results in decreased expression of protein:
- Bcl2, Bcl2l1 (PMID 11055382)

Butein results in increased expression of protein:
- Bax (PMID 11055382)

Effects on cell and tissue processes:
- butein results in increased nuclear fragmentation involved in apoptotic nuclear change, in Melanocytes, Cell Line, Tumor (PMID 11055382)
- butein results in increased positive regulation of apoptotic DNA fragmentation, in Melanocytes, Cell Line, Tumor (PMID 11055382)
- butein results in decreased positive regulation of cell population proliferation, in Melanocytes, Cell Line, Tumor (PMID 11055382)
